FZD5+LRP5
Organism: Homo sapiens
Identifier: complex of O75197_Q13467

Regulation collected from pathway and interaction resources:
- WNT3A (Protein Wnt-3a) acts on FZD5+LRP5 [CellChatDB, CellPhoneDB, ICELLNET; PMID 24032637, 35303793]
- WNT5A (Protein Wnt-5a) acts on FZD5+LRP5 [CellPhoneDB, ICELLNET; PMID 24032637, 35303793]
- WNT7A (Protein Wnt-7a) acts on FZD5+LRP5 [CellChatDB, CellPhoneDB, ICELLNET; PMID 24032637, 35303793]
- WNT1 (Proto-oncogene Wnt-1) acts on FZD5+LRP5 [CellChatDB, CellPhoneDB, ICELLNET; PMID 28733458]
- WNT10A (Protein Wnt-10a) acts on FZD5+LRP5 [CellChatDB, CellPhoneDB, ICELLNET; PMID 28733458]
- WNT3 (Proto-oncogene Wnt-3) acts on FZD5+LRP5 [CellChatDB, CellPhoneDB, ICELLNET; PMID 28733458]
- WNT5B (Protein Wnt-5b) acts on FZD5+LRP5 [CellPhoneDB, ICELLNET; PMID 34017835]
- WNT7B (Protein Wnt-7b) acts on FZD5+LRP5 [CellChatDB, CellPhoneDB, ICELLNET; PMID 28733458]
- WNT8A (Protein Wnt-8a) acts on FZD5+LRP5 [CellChatDB, CellPhoneDB, ICELLNET; PMID 28733458]
- WNT8B (Protein Wnt-8b) acts on FZD5+LRP5 [CellChatDB, CellPhoneDB, ICELLNET; PMID 28733458]
- WNT9A (Protein Wnt-9a) acts on FZD5+LRP5 [CellChatDB, CellPhoneDB, ICELLNET; PMID 28733458]
- WNT9B (Protein Wnt-9b) acts on FZD5+LRP5 [CellChatDB, CellPhoneDB, ICELLNET; PMID 28733458]
- Signalling regulators without a cited paper, each inhibits FZD5+LRP5: APCDD1, RNF43, ZNRF3 [CellChatDB-cofactors]
- Signalling regulators without a cited paper, each activates FZD5+LRP5: BAMBI [CellChatDB-cofactors]
- Signalling regulators without a cited paper, each acts on FZD5+LRP5: WNT10B [CellChatDB]; WNT16, WNT2, WNT2B, WNT4, WNT6 [CellChatDB, CellPhoneDB]

Intercellular roles and location: adhesion, cell surface, cell surface ligand, extracellular, matrix adhesion, plasma membrane, plasma membrane transmembrane, receptor, transmembrane